EC 2.8.4.5: tRNA (N6-L-threonylcarbamoyladenosine37-C2)-methylthiotransferase (BRENDA)

Protein:
- mtaB (P54462); Bacillus subtilis, Bacillus subtilis 168 [Arragain 2010]

Reaction and mechanism:
- N6-L-threonylcarbamoyladenine37 in tRNA + sulfur-(sulfur carrier) + 2 S-adenosyl-L-methionine + reduced electron acceptor = 2-(methylsulfanyl)-N6-L-threonylcarbamoyladenine37 in tRNA + S-adenosyl-L-homocysteine + (sulfur carrier) + L-methionine + 5'-deoxyadenosine + electron acceptor ((overall reaction)); Bacillus subtilis [Arragain 2010]
- N6-L-threonylcarbamoyladenine37 in tRNA + sulfur-(sulfur carrier) + S-adenosyl-L-methionine + reduced electron acceptor = 2-sulfanyl-N6-L-threonylcarbamoyladenine37 in tRNA + (sulfur carrier) + L-methionine + 5'-deoxyadenosine + electron acceptor ((1a)); Bacillus subtilis [Arragain 2010]
- S-adenosyl-L-methionine + 2-sulfanyl-N6-L-threonylcarbamoyladenine37 in tRNA = S-adenosyl-L-homocysteine + 2-(methylsulfanyl)-N6-L-threonylcarbamoyladenine37 in tRNA ((1b)); Bacillus subtilis [Arragain 2010]

Natural substrates and products:
- N6-L-threonylcarbamoyladenine37 in tRNA + sulfur-(sulfur carrier) + 2 S-adenosyl-L-methionine -> 2-methylthio-N6-L-threonylcarbamoyladenine37 in tRNA + S-adenosyl-L-homocysteine + (sulfur carrier) + L-methionine + 5'-deoxyadenosine; Bacillus subtilis, Bacillus subtilis 168 [Arragain 2010]

Cofactors:
- S-adenosyl-L-methionine (the enzyme, which is a member of the S-adenosyl-L-methionine-dependent radical (radical AdoMet) enzymes superfamily); Bacillus subtilis [Arragain 2010]

Metals and ions:
- [4Fe-4S]-center (the enzyme contains two [4Fe-4S] clusters as well as the transferred sulfur. The sulfur donor is believed to be one of the [4Fe-4S] clusters); Bacillus subtilis [Arragain 2010]

Subunits:
- x * 50000, SDS-PAGE; Bacillus subtilis [Arragain 2010]
- x * 51658, calculated from sequence; Bacillus subtilis [Arragain 2010]

Molecular weight:
- 50000 Da (x * 50000, SDS-PAGE); Bacillus subtilis [Arragain 2010]
- 51658 Da (x * 51658, calculated from sequence); Bacillus subtilis [Arragain 2010]

Cloning:
- expression in Escherichia coli; Bacillus subtilis [Arragain 2010]

Names used:
- CDKAL1; Bacillus subtilis [Arragain 2010]
- methylthio-threonylcarbamoyl-adenosine transferase B; Bacillus subtilis [Arragain 2010]
- MtaB; Bacillus subtilis [Arragain 2010]
- YqeV; Bacillus subtilis [Arragain 2010]

References:
[Arragain 2010] Arragain, S.; Handelman, S.K.; Forouhar, F.; Wei, F.Y.; Tomizawa, K.; Hunt, J.F.; Douki, T.; Fontecave, M.; Mulliez, E.; Atta, M. Identification of eukaryotic and prokaryotic methylthiotransferase for biosynthesis of 2-methylthio-N6-threonylcarbamoyladenosine in tRNA (2010), J. Biol. Chem., 285, 28425-28433.